Orexin and neuropeptides FF and QRFP bind to their respective receptors

Organism: Homo sapiens
Source: Reactome R-HSA-389397

The orphan G protein-coupled receptors mentioned here regulate sleep and appetite.
PMID: 17854890, 16500002, 12613659, 12072908

Parent pathway: Peptide ligand-binding receptors

Steps (the source gives no order):

1. Orexin 1 receptor can bind orexin-A neuropeptide
Equation: HCRT(34-66) [extracellular region] + HCRTR1 [plasma membrane] => HCRTR1:HCRT(34-66) [plasma membrane]
The orexin (hypocretin) neuropeptides (A and B) both derive from a 131 residue precursor, prepro-orexin peptide (Sakurai T et al, 1999). Orexin A (Takai T et al, 2006) binds preferentially to the orphan GPCR orexin 1 receptor (Sakurai T et al, 1998). This activated complex can transduce its signal via the Gq class of G protein.
Where:
  HCRTR1:HCRT(34-66) = complex of HCRT(34-66), HCRTR1
PMID: 16429482, 10364220, 9491897

2. The orphan QRFP receptor can bind neuropeptide QRFP
Equation: QRFP [extracellular region] + QRFPR [plasma membrane] => QRFPR:QRFP [plasma membrane]
The orphan QRFP receptor (SP9155) (Lee DK et al, 2001) shares a high sequence homology with the neuropeptide FF receptor. It mediates the activity of neuropeptide QRFP (Jiang Y et al, 2003), which is suspected to have orexigenic activity, via the G alpha-q/11 subunit (Langmead CJ et al, 2000).
Where:
  QRFPR:QRFP = complex of QRFP, QRFPR
PMID: 12714592, 11030716, 11574155

3. Orexin 2 receptor can bind orexin-B neuropeptide
Equation: HCRTR2 [plasma membrane] + HCRT(70-97) [extracellular region] => HCRTR2:HCRT(70-97) [plasma membrane]
The orexin (hypocretin) neuropeptides (A and B) both derive from a 131 residue precursor, prepro-orexin peptide (Sakurai T et al, 1999). Orexin B (Lee JH et al, 1999) binds preferentially to the orphan GPCR orexin 2 receptor (Sakurai T et al, 1998). This activated complex can transduce its signal via the Gq class of G protein. Orexin deficiency is inferred in narcolepsy and regulation of feeding behaviour.
Where:
  HCRTR2:HCRT(70-97) = complex of HCRTR2, HCRT(70-97)
PMID: 10364220, 10583376, 9491897

4. Two NPFF receptors can bind neuropeptide FF
Equation: NPFFR1,NPFFR2 [plasma membrane] + NPFF(69-76) [extracellular region] => NPFFR1,NPFFR2:NPFF(69-76) [plasma membrane]
The 8 residue neuropeptide FF (NPFF, morphine-modulating peptide) (Perry SJ et al, 1997) is believed to play a role in pain modulation and opiate tolerance. Two G protein-coupled receptors bind NPFF; NPFF1 and NPFF2 (Bonini JA et al, 2000). These receptors share the highest amino acid sequence homology with members of the orexin, NPY, and cholecystokinin families, which have been implicated in feeding. This may be a potential role for NPFF1/2. These receptors mediate the action of NPFF by association with G proteins that activate a phosphatidylinositol-calcium second messenger system.
Where:
  NPFFR1,NPFFR2 = any of NPFFR1, NPFFR2
  NPFFR1,NPFFR2:NPFF(69-76) = complex of NPFFR1,NPFFR2, NPFF(69-76)
PMID: 11024015, 9224703

Participating genes (8): HCRT, HCRTR1, HCRTR2, NPFF, NPFFR1, NPFFR2, QRFP, QRFPR